MNXR181121: alcohol dehydrogenase [NAD(P)+]

Reaction: NADH + (R)-(+)-citronellal = (1R,2S,4R)-neodihydrocarveol + NAD(+)
Not balanced or not checked.
EC numbers: 1.1.1.71 (alcohol dehydrogenase [NAD(P)(+)])

The same reaction in each source database:
- ModelSEED rxn35785 (alcohol dehydrogenase [NAD(P)+]; ALCOHOL-DEHYDROGENASE-NADP+-RXN.c.metaexp.CPD-10030_CPD-12885_NAD_NADH; alcohol dehydrogenase [NAD(P)]; alcohol:NAD(P)+ oxidoreductase; aldehyde reductase (NADPH/NADH); retinal reductase): NAD + H+ + (1R,2S,4R)-Neo-dihydrocarveol = NADH + (R)-(+)-Citronellal
